Organism: Gloeothece citriformis (strain PCC 7424) (Cyanothece sp. (strain PCC 7424))

Sub-pathway: glycine from L-serine
Step 1 of 1: Serine hydroxymethyltransferase, gene glyA (PCC7424_4802), UniProt B7KD38, EC 2.1.2.1
  (6R)-5,10-methylene-5,6,7,8-tetrahydrofolate + glycine + H2O = (6S)-5,6,7,8-tetrahydrofolate + L-serine [RHEA:15481]
  Cofactors: pyridoxal 5'-phosphate
  Location: Cytoplasm
  Evidence for the pathway: by sequence model

Pathway: glycine biosynthesis (amino-acid biosynthesis) in Gloeothece citriformis (strain PCC 7424) (Cyanothece sp. (strain PCC 7424)).
